Reaction: water (CHEBI:15377) + single-stranded DNA (CHEBI:9160) => 5'-end 2'-deoxyribonucleotide(2-) residue (CHEBI:136412) + 2'-deoxynucleoside 3'-monophosphate(2-) (CHEBI:131705) + hydron (CHEBI:15378)

Mechanism proposal 1 (rating 3 of 3): The reaction involves an in-line attack at the DNA phosphorus group by a water molecule. His252 may act as a general base to abstract a proton from a water molecule opposite the O3' atom. Subsequent attack at the phosphorus group with inversion of its configuration gives rise to a penta-covalent state that may be stabilised by the metal ion. His134 is in an ideal position to protonate the leaving O3'. The metal ion may also be important for the correct positioning of the phosphate group.
Step 1. His252 deprotonates water, which initiates a nucleophilic attack on the phosphate of the DNA in a substitution reaction which eliminates the 5' end of the DNA, with concomitant deprotonation of His134.
Step 2. His134 deprotonates water, which in turn deprotonates His252 in an inferred return step.
Chemical components: inferred reaction step, overall product formed, bimolecular nucleophilic substitution, hydrolysis, native state of enzyme regenerated, proton relay, rate-determining step, overall reactant used, proton transfer
References: (PMID:9000637); (PMID:2395459); (PMID:17141190)

Catalytic residues:
- Asp234 (Asp212 in PDB 1dnk chain A, CATH 3.60.10.10): electrostatic stabiliser, increase acidity, increase basicity
- Glu61 (Glu39 in PDB 1dnk chain A, CATH 3.60.10.10): metal ligand
- Tyr98 (Tyr76 in PDB 1dnk chain A, CATH 3.60.10.10): electrostatic stabiliser
- Glu100 (Glu78 in PDB 1dnk chain A, CATH 3.60.10.10): electrostatic stabiliser, increase acidity, increase basicity
- His156 (His134 in PDB 1dnk chain A, CATH 3.60.10.10): proton acceptor, proton donor
- His274 (His252 in PDB 1dnk chain A, CATH 3.60.10.10): proton acceptor, proton donor
- Asp190 (Asp168 in PDB 1dnk chain A, CATH 3.60.10.10): metal ligand

The enzyme is deoxyribonuclease I (EC 3.1.21.1), M-CSA entry 41. Reference protein: DNASE1 (P00639) of Bos taurus (Bovine).
DNase I is a vertebrate enzyme that cleaves double stranded DNA to 5'-phosphodinucleotide and 5'-phospho-oligonucletide end-products. DNase I requires calcium and magnesium for full activity. It is a glycoprotein that causes single-stranded nicks on double-stranded DNA. DNase I shares structural homology to the Human Apurinic/Apyrimidinic endonuclease and Exonuclease III. These three enzymes also share similar mechanisms of DNA cleavage. The overall reaction has been created using poly dAMP to show the chemical reaction.
